Organism: Bacillus subtilis 168
Source: SubtiWiki functional category

Genes and their functions:
- ccpA (BSU_29740): carbon catabolite repression (CCR)
   product: transcriptional regulator (LacI family)
   reaction: transcriptional regulator of carbon catabolite repression (CCR)
   cofactors: HPr-Ser46-P, crh-Ser-46-P
   effectors: glucose-6-phosphate, fructose-1,6-bisphosphate [PMID 17376479]
- ccpC (BSU_14140): regulation of tricarboxylic acid branch of the TCA cycle
   product: transcriptional repressor (LysR family)
- ccpN (BSU_25250): repressor of genes involved in gluconeogenesis (gapB, pckA) and of sr1
   product: transcriptional regulator (CcpN family)
   reaction: transcription repression of the gapB, pckA, and sr1 genes in the presence of glucose [PMID 2548995]
   effectors: yqfL (negative effector of CcpN activity) [PMID 15720552]; ATP enhances CcpN-dependent repression, ADP counteracts the repressing activity of CcpN [PMID 18511073]
- cggR (BSU_33950): transcriptional regulator
   product: central glycolytic genes regulator
   reaction: transcription repression of the glycolytic gapA operon
   effectors: fructose-1,6-bisphosphate [PMID 38842936, 29923648, 12622823] and dihydroxyacetone-P [PMID 38842936], glucose-6-P and fructose-6-P [PMID 18554327] act as inducer and result in release of cggR from the DNA
   localization: cytoplasma [PMID 20572937]
- codY (BSU_16170): regulation of a large regulon in response to branched-chain amino acid limitation
   product: transcriptional pleiotropic repressor
   effectors: GTP and branched chained amino acids (BCAA) increase the affinity of CodY for its DNA target sequences [PMID 11331605, 15228537, 21856856]
   modification: phosphorylation on Ser-215 [PMID 17218307]
   localization: cytoplasm (according to Swiss-Prot)
- cymR (BSU_27520): regulation of sulfur metabolism
   product: transcription repressor
   cofactors: cysK acts as corepressor [PMID 18974048]
   localization: cytoplasm (according to Swiss-Prot)
- phoP (BSU_29110): regulation of phosphate metabolism (phoA, phoB, phoD, resABCDE, tagA-tagB, tagDEF, tuaA-H)
   product: two-component response regulator (OmpR family)
   effectors: phosphorylation stimulates DNA-binding activity
   modification: phosphorylation by phoR under conditions of phosphate limitation (stimulates DNA-binding activity)
   localization: cytoplasm (according to UniProt)
- tnrA (BSU_13310): regulation of nitrogen assimilation
   product: transcription activator/ repressor (MerR family)
   effectors: feedback-inhibited glnA prevents tnrA from DNA binding
   localization: membrane-associated via nrgA-nrgB under conditions of poor nitrogen supply [PMID 21435182]

Category: Regulators of core metabolism

Parent categories: Information processing > Regulation of gene expression
